Wnt8a (MGI:MGI:107924)
GO-CAM causal activity model. Organism: Mus musculus.

Annotated activities:
- Wnt8a acts causally upstream of or within establishment of animal organ orientation (occurs in primitive streak) [PMID 16256739]
- Wnt8a acts causally upstream of or within polarity specification of proximal/distal axis [PMID 16256739]
- Wnt8a acts causally upstream of or within regionalization [PMID 16256739]
- Wnt8a acts causally upstream of or within polarity specification of anterior/posterior axis [PMID 16256739]
- Wnt8a acts causally upstream of or within regulation of protein localization [PMID 16256739]
- Wnt8a acts causally upstream of or within cell morphogenesis [PMID 16256739]
- Wnt8a acts causally upstream of or within endoderm development [PMID 16256739]
- Wnt8a has protein binding [PMID 10640709]